Compound: Fatty acid
KEGG compound C00162

Properties:
Formula: CHO2R

Reactions:
Aldehyde + NAD+ + H2O <=> Fatty acid + NADH + H+ (R00631, EC 1.2.1.3, 1.2.1.5)
Aldehyde + Acceptor + H2O <=> Fatty acid + Reduced acceptor (R00638, EC 1.2.99.6, 1.2.99.7)
Phosphatidylcholine + 2 H2O <=> sn-Glycero-3-phosphocholine + 2 Fatty acid (R01309, EC 3.1.1.5)
Phosphatidylcholine + H2O <=> 1-Acyl-sn-glycero-3-phosphocholine + Fatty acid (R01315, EC 3.1.1.4)
Phosphatidylcholine + H2O <=> 2-Acyl-sn-glycero-3-phosphocholine + Fatty acid (R01316, EC 3.1.1.32)
Fatty acid + Oxygen + 2 Reduced rubredoxin + 2 H+ <=> omega-Hydroxy fatty acid + 2 Oxidized rubredoxin + H2O (R01347, EC 1.14.15.3)
Fatty acid + Oxygen + [Reduced NADPH---hemoprotein reductase] <=> omega-Hydroxy fatty acid + [Oxidized NADPH---hemoprotein reductase] + H2O (R01348, EC 1.14.14.177, 1.14.14.80)
S-Adenosyl-L-methionine + Fatty acid <=> S-Adenosyl-L-homocysteine + Fatty acid methyl ester (R01349, EC 2.1.1.15)
Glycerol + Fatty acid <=> Triacylglycerol (R01350, EC 3.1.1.34)
1-Acylglycerol + H2O <=> Glycerol + Fatty acid (R01351, EC 3.1.1.23)
2-Acylglycerol + H2O <=> Glycerol + Fatty acid (R01352, EC 3.1.1.23)
Cholesterol ester + H2O <=> Cholesterol + Fatty acid (R01462, EC 3.1.1.13)
N-Acylsphingosine + H2O <=> Fatty acid + Sphingosine (R01494, EC 3.5.1.23)
O-Acylcarnitine + H2O <=> Fatty acid + L-Carnitine (R01924, EC 3.1.1.28)
Phosphatidylethanolamine + H2O <=> 1-Acyl-sn-glycero-3-phosphoethanolamine + Fatty acid (R02053, EC 3.1.1.4)
Phosphatidylethanolamine + H2O <=> 2-Acyl-sn-glycero-3-phosphoethanolamine + Fatty acid (R02054, EC 3.1.1.32)
Steryl ester + H2O <=> Sterol + Fatty acid (R02115, EC 3.1.1.13)
Triacylglycerol + H2O <=> 1,2-Diacyl-sn-glycerol + Fatty acid (R02250, EC 3.1.1.3)
1,2-Diacyl-sn-glycerol + H2O <=> 1-Acylglycerol + Fatty acid (R02687, EC 3.1.1.3)
1,2-Diacyl-sn-glycerol + H2O <=> 2-Acylglycerol + Fatty acid (R02688, EC 3.1.1.3)
1-Acyl-sn-glycero-3-phosphocholine + H2O <=> sn-Glycero-3-phosphocholine + Fatty acid (R02746, EC 3.1.1.5)
2-Acyl-sn-glycero-3-phosphocholine + H2O <=> sn-Glycero-3-phosphocholine + Fatty acid (R02747, EC 3.1.1.5)
Plasmenylcholine + H2O <=> 1-(1-Alkenyl)-sn-glycero-3-phosphocholine + Fatty acid (R03107, EC 3.1.1.4)
1-Acyl-sn-glycero-3-phosphoethanolamine + H2O <=> Fatty acid + sn-Glycero-3-phosphoethanolamine (R03416, EC 3.1.1.5)
2-Acyl-sn-glycero-3-phosphoethanolamine + H2O <=> Fatty acid + sn-Glycero-3-phosphoethanolamine (R03417, EC 3.1.1.5)
Phosphatidylserine + H2O <=> 2-Acyl-sn-glycero-3-phosphoserine + Fatty acid (R04034, EC 3.1.1.111, 3.1.1.32)
[Reduced NADPH---hemoprotein reductase] + Fatty acid + Oxygen <=> alpha-Hydroxy fatty acid + [Oxidized NADPH---hemoprotein reductase] + H2O (R04121, EC 1.14.14.1)
3-beta-D-Galactosyl-sn-glycerol + 2 Fatty acid <=> 1,2-Diacyl-3-beta-D-galactosyl-sn-glycerol + 2 H2O (R04471, EC 3.1.1.26)
3-(Acyloxy)acyl group of bacterial toxin + 2 H2O <=> 3-Hydroxyacyl group of bacterial toxin + 2 Fatty acid (R05792, EC 3.1.1.77)
Dihydroceramide + H2O <=> Fatty acid + Sphinganine (R06518, EC 3.5.1.23)
Phytoceramide + H2O <=> Fatty acid + Phytosphingosine (R06528, EC 3.5.1.23)
Retinyl ester + H2O <=> 11-cis-Retinol + Fatty acid (R08388, EC 3.1.1.64)
Cardiolipin + H2O <=> Monolysocardiolipin + Fatty acid (R09038, EC 3.1.1.-)
Fatty acid + Hydrogen peroxide <=> alpha-Hydroxy fatty acid + H2O (R09740, EC 1.11.2.4)
Fatty acid + Hydrogen peroxide <=> 3-Hydroxy fatty acid + H2O (R09741, EC 1.11.2.4)
Retinyl ester + H2O <=> 13-cis-Retinol + Fatty acid (R09826, EC 3.1.1.90)
Aldehyde + Quinone + H2O <=> Fatty acid + Hydroquinone (R10912, EC 1.2.5.2)
1-Acyl-sn-glycero-3-phosphoserine + H2O <=> Glycerophosphoserine + Fatty acid (R12537, EC 3.1.1.111)
(2R)-2-Hydroxy fatty acid + Oxygen <=> Fatty acid + H2O + CO2 (R12585, EC 1.14.18.12)
Fatty acid + Oxygen <=> (2R)-2-Hydroperoxyfatty acid (R12771, EC 1.13.11.92)
ATP + Fatty acid <=> ADP + Acyl phosphate (R12793, EC 2.7.2.18)
1-Phosphatidyl-D-myo-inositol + H2O <=> 2-Acyl-sn-glycero-3-phospho-1D-myo-inositol + Fatty acid (R12795, EC 3.1.1.118)
Phosphatidate + H2O <=> 2-Acyl-sn-glycerol 3-phosphate + Fatty acid (R12796, EC 3.1.1.118)

Pathways:
Fatty acid elongation (map00062)
Fatty acid degradation (map00071)
Glycerolipid metabolism (map00561)
Efferocytosis (map04148)
AMPK signaling pathway (map04152)
Cornified envelope formation (map04382)
Thermogenesis (map04714)
Insulin secretion (map04911)
Adipocytokine signaling pathway (map04920)
Regulation of lipolysis in adipocytes (map04923)
Type II diabetes mellitus (map04930)
Insulin resistance (map04931)
Non-alcoholic fatty liver disease (map04932)
Fat digestion and absorption (map04975)
Vitamin digestion and absorption (map04977)
Cholesterol metabolism (map04979)
Choline metabolism in cancer (map05231)
Diabetic cardiomyopathy (map05415)

Networks:
Efferocytosis (nt06535)

Comment:
Generic compound in reaction hierarchy

Cross-references:
PubChem: 3462
